MNXR168313: reaction in the MetaNetX namespace

Reaction: 1-octadecanoyl-2-(5Z,8Z,11Z,14Z-eicosatetraenoyl)-sn-glycerol + phosphate = 1-octadecanoyl-2-(5Z,8Z,11Z,14Z-eicosatetraenoyl)-sn-glycero-3-phosphate + H2O
Mass and charge balanced.
Compounds:
- 1-octadecanoyl-2-(5Z,8Z,11Z,14Z-eicosatetraenoyl)-sn-glycerol (MNXM49525; chebi:75728), C41H72O5, charge 0, SMILES CCCCC/C=C\C/C=C\C/C=C\C/C=C\CCCC(=O)O[C@@H](CO)COC(=O)CCCCCCCCCCCCCCCCC
- phosphate (MNXM9; chebi:43474), HO4P, charge -2, SMILES [H]OP(=O)([O-])[O-]
- 1-octadecanoyl-2-(5Z,8Z,11Z,14Z-eicosatetraenoyl)-sn-glycero-3-phosphate (MNXM66646; chebi:77091), C41H71O8P, charge -2, SMILES CCCCC/C=C\C/C=C\C/C=C\C/C=C\CCCC(=O)O[C@H](COC(=O)CCCCCCCCCCCCCCCCC)COP(=O)([O-])[O-]
- H2O (WATER; mnx:WATER), H2O, charge 0, SMILES [H]O[H]

The same reaction in each source database:
- Rhea 43292: 1-octadecanoyl-2-(5Z,8Z,11Z,14Z-eicosatetraenoyl)-sn-glycero-3-phosphate + H2O = 1-octadecanoyl-2-(5Z,8Z,11Z,14Z-eicosatetraenoyl)-sn-glycerol + phosphate
